Relations between molecules in a Homo sapiens pathway from NCI Pathway Interaction Database.
The pairs below are inferred automatically from reactions and complexes. Any citations are for those, not for the pair itself.

- Ceramide affects MAP3K1 [PMID 7600581, 7600582, 7992057, 8910292, 9305638, 9487126 and 9 more].
- Ca ++ affects HRAS [PMID 1379346, 1549362, 2116237, 2121370, 2833817, 7637786 and 60 more]; NFATC2 [PMID 1377362, 1715516, 7543780, 7608202, 10788511, 11030334 and 3 more]; PRKCB [PMID 8903320, 9296496, 10327068, 11704645, 12598525, 15905535]; PTK2 [PMID 10583594, 10640419, 11054866, 29803841].
- GTP affects MAP3K1 [PMID 7600581, 7600582, 7992057, 8910292, 9305638, 9487126 and 9 more]; MAPK8 [PMID 7600581, 7600582, 7652575, 8805275, 8878481, 8910292 and 43 more]; PAK2 [PMID 7744004, 9535855, 18319301, 19435802, 19628037]; PIK3CA [PMID 1375946, 1381348, 1655887, 1718989, 7499247, 7509794 and 56 more]; PIK3R1 [PMID 1375946, 1381348, 1655887, 1718989, 7499247, 7509794 and 62 more]; PLD2 [PMID 7513150, 7929302, 8530346, 9694811, 10037681, 10589680 and 10 more]; RAF1 [PMID 1386920, 1639773, 1708096, 1990291, 1996324, 7758431 and 48 more].
- Each of 17beta-hydroxy-5alpha-androstan-3-one, testosterone affects HRAS [PMID 1379346, 7637786, 7684828, 7828890, 9228027, 9582122 and 23 more].
- sphingosine 1-phosphate affects MAPK8 [PMID 7600581, 7600582, 7652575, 8805275, 8910292, 9108083 and 18 more]; S1PR1 [PMID 24399507].
- dexamethasone affects DOK1 [PMID 15608142]; RASA1 [PMID 15608142, 28628672].
- AKT1 changes the state of CHUK [PMID 10485710, 12048203, 15483224, 15538382, 18515365, 18794113 and 6 more]; IKBKB, IKBKG.
- BTK changes the state of FOS, JUN [PMID 9556577, 10903718]; HRAS [PMID 1319997, 1379346, 1708307, 2558572, 3144974, 7637786 and 51 more]; PRKCB [PMID 1319997, 1374290, 1376928, 1599430, 1705565, 1708307 and 45 more].
- CALM1 changes the state of HRAS [PMID 1371879, 1377053, 1379346, 1569084, 1721591, 1898771 and 162 more].
- Each of CALM2, CALM3 changes the state of HRAS [PMID 1379346, 7637786, 7684828, 7828890, 9228027, 9582122 and 23 more].
- CBL changes the state of HRAS [PMID 1379346, 1708307, 7637786, 7684828, 7828890, 8125934 and 44 more]; PRKCB [PMID 1334462, 1708307, 2196173, 8125934, 8316840, 8319594 and 20 more].
- DOK1 changes the state of RAF1 [PMID 10531446].
- DUSP1 changes the state of DOK1, RASA1 [PMID 15608142].
- Each of FCER1A, FCER1G, MS4A2 changes the state of CBLB [PMID 15265912, 16002993]; FOS, JUN [PMID 9556577, 10903718]; GAB2, PTPN11; GAD1, LCP2, PLCG1 [PMID 10811803, 12953098, 15477350]; GRB2 [PMID 9737716, 10523831, 10811803, 12953098, 15477350]; KLRG1 [PMID 12217401]; LAT2 [PMID 11137136, 15477350]; LAT [PMID 10811803, 11137136, 12953098]; NFATC2 [PMID 7608202]; PIK3CA, PIK3R1 [PMID 1375946, 1381348, 1718989, 7499247, 7513258, 8383963 and 27 more]; PLA2G4A [PMID 7537741, 7730640]; PLD2 [PMID 7513150, 8530346, 9694811, 15282299]; SHC1, SOS1 [PMID 9737716, 10523831]; SPHK1 [PMID 8602265].
- FYN changes the state of GAB2 [PMID 1374684, 1381348, 2466336, 2833705, 7543144, 7624799 and 117 more]; HRAS [PMID 1371879, 1377053, 1379346, 1569084, 1708307, 1721591 and 143 more]; PIK3CA; PIK3R1 [PMID 7515100]; PLD2 [PMID 7513150, 8530346, 9694811, 15282299]; PRKCB [PMID 1334462, 1708307, 2196173, 8125934, 8316840, 8319594 and 20 more]; PTPN11 [PMID 7523381, 8041791, 11684012, 12531430, 12721296, 12923167 and 35 more].
- GAB2 changes the state of AKT1 [PMID 1374684, 1381348, 1652056, 2466336, 2833705, 7543144 and 193 more].
- GAD1 changes the state of ARFGAP1 [PMID 9388229, 12640123]; CALM1, CALM2, CALM3 [PMID 12429574, 12640123, 18221855, 21310919]; CHN2 [PMID 12640123, 16628218]; GIT1 [PMID 9826657, 12640123]; HRAS [PMID 1379346, 7637786, 7684828, 7828890, 9228027, 9582122 and 26 more]; KRAS [PMID 10918068, 12640123, 12782630, 17923690]; NFATC2 [PMID 12640123, 15117942]; NRAS [PMID 1379346, 9228027, 10918068, 11880369, 12640123, 15060167 and 6 more]; PRKCA [PMID 8319594, 8486706, 9296496, 11940581, 12429840, 12640123 and 4 more]; PRKCB, PRKCG [PMID 8319594, 9296496, 12640123, 15905535]; PRKCD [PMID 7935392, 8319594, 10330161, 12640123, 14747473, 15677375 and 2 more]; PRKCE [PMID 7737351, 8319594, 8486706, 8552594, 10578131, 11940581 and 2 more]; PRKCH [PMID 8319594, 12640123]; PRKCQ [PMID 3919143, 8319594, 10652356, 11376344, 11956228, 12640123 and 2 more]; PRRT2 [PMID 10342794, 11532940, 12640123]; RASGRP1 [PMID 9819387, 12640123, 15899849]; RASGRP2 [PMID 10918068, 12640123, 14702343]; RRAS [PMID 9228027, 10777492, 10835426, 10918068, 12640123, 12782630 and 4 more]; TRPC3 [PMID 10677043, 12640123].
- GRB2 changes the state of ARFGAP1 [PMID 9388229, 12640123]; CALM1, CALM2, CALM3 [PMID 12429574, 12640123, 18221855, 21310919]; CHN2 [PMID 12640123, 16628218]; GIT1 [PMID 9826657, 12640123]; HRAS [PMID 1371879, 1377053, 1379346, 1460037, 1532814, 1549362 and 247 more]; KRAS [PMID 1371879, 1377053, 1460037, 1532814, 1569084, 1604323 and 143 more]; NFATC2 [PMID 12640123, 15117942]; NRAS [PMID 1371879, 1377053, 1379346, 1460037, 1532814, 1569084 and 142 more]; PIK3CA [PMID 1375946, 1381348, 1652056, 1718989, 7499247, 7513258 and 62 more]; PIK3R1 [PMID 1375946, 1381348, 1718989, 7499247, 7513258, 8383963 and 35 more]; PLCG1 [PMID 1372019, 1374684, 1381348, 1656221, 2466336, 2833705 and 139 more]; PRKCA [PMID 1334462, 1374290, 1376928, 1599430, 1705565, 2011584 and 32 more]; PRKCB [PMID 1334462, 1374290, 1376928, 1599430, 1705565, 2011584 and 23 more]; PRKCD [PMID 1334462, 1374290, 1376928, 1599430, 1705565, 2011584 and 33 more]; PRKCE [PMID 1334462, 1374290, 1376928, 1599430, 1705565, 2011584 and 23 more]; PRKCG [PMID 1374290, 1376928, 1599430, 1705565, 2011584, 2841328 and 10 more]; PRKCH [PMID 1374290, 1376928, 1599430, 1705565, 2011584, 2841328 and 7 more]; PRKCQ [PMID 1334462, 1374290, 1376928, 1599430, 1705565, 2011584 and 25 more]; PRRT2 [PMID 10342794, 11532940, 12640123]; RASGRP1 [PMID 1334462, 1374290, 1376928, 1599430, 1705565, 2011584 and 26 more]; RASGRP2 [PMID 1334462, 1374290, 1376928, 1599430, 1705565, 2011584 and 20 more]; RRAS [PMID 7997267, 9032297, 9148935, 9228027, 10777492, 10835426 and 8 more]; TRPC3 [PMID 1334462, 1374290, 1376928, 1599430, 1705565, 2011584 and 21 more].
- HRAS changes the state of PAK2; PIK3CA [PMID 1375946, 1381348, 1652056, 1718989, 7499247, 7513258 and 55 more]; PIK3R1 [PMID 1375946, 1381348, 1718989, 7499247, 7513258, 8052307 and 28 more]; RAF1 [PMID 1386920, 1639773, 1708096, 1990291, 1996324, 7758431 and 49 more].
- IGHE changes the state of CBLB [PMID 15265912, 16002993]; FOS, JUN [PMID 9556577, 10903718]; GAB2 [PMID 17038539, 19881549]; GAD1 [PMID 10811803, 12953098, 15477350]; GRB2 [PMID 7518558, 8629002, 8630736, 8702662, 8995445, 9737716 and 10 more]; KLRG1 [PMID 12217401]; LAT2 [PMID 11137136, 15010370, 15477350, 17038539, 17993265, 19881549]; LAT [PMID 7518558, 8629002, 8630736, 8702662, 8995445, 10026222 and 10 more]; LCP2, PLCG1 [PMID 7518558, 8629002, 8630736, 8702662, 8995445, 10026222 and 6 more]; NFATC2 [PMID 7608202]; PIK3CA, PIK3R1 [PMID 1375946, 1381348, 1718989, 7499247, 7513258, 8383963 and 27 more]; PLA2G4A [PMID 7537741, 7730640]; PLD2 [PMID 7513150, 8530346, 9694811, 15282299]; PTPN11; SHC1 [PMID 7518558, 8629002, 8630736, 8663278, 8702662, 8995445 and 9 more]; SOS1 [PMID 7518558, 8629002, 8630736, 8702662, 8995445, 9737716 and 7 more]; SPHK1 [PMID 8602265]; VAV1 [PMID 7518558, 8629002, 8630736, 12573241].
- IKBKB changes the state of NFKB1 [PMID 7739562, 7878466, 8601309, 9135156, 9150141, 9252186 and 41 more]; RELA [PMID 7739562, 7878466, 8601309, 9135156, 9150141, 9252186 and 216 more].
- INPP5D changes the state of BTK [PMID 1374684, 1381348, 2466336, 2833705, 7543144, 7567982 and 134 more]; HRAS [PMID 1319997, 1379346, 2558572, 3144974, 7637786, 7684828 and 47 more]; PRKCB [PMID 1319997, 1334462, 2196173, 2558572, 3144974, 8319594 and 8 more].
- ITK changes the state of HRAS [PMID 1379346, 1708307, 7637786, 7684828, 7828890, 8125934 and 44 more]; PRKCB [PMID 1708307, 7612269, 8034732, 8125934, 8316840, 8319594 and 22 more].
- KLRG1 changes the state of FCER1A, FCER1G, IGHE, LYN, MS4A2, SYK [PMID 11465115].
- Each of KRAS, NRAS changes the state of RAF1 [PMID 1386920, 1639773, 1708096, 1990291, 1996324, 7758431 and 45 more].
- LAT changes the state of ARFGAP1 [PMID 1708307, 8125934, 8316840, 8903320, 9115251, 9388229 and 15 more]; CALM1, CALM2, CALM3 [PMID 1708307, 8125934, 8316840, 8903320, 9115251, 9398617 and 17 more]; CHN2 [PMID 1708307, 8125934, 8316840, 8903320, 9115251, 9398617 and 15 more]; GIT1 [PMID 9826657, 12640123]; HRAS [PMID 1371879, 1377053, 1379346, 1549362, 1569084, 1652056 and 202 more]; KRAS [PMID 1371879, 1377053, 1569084, 1708307, 1721591, 1898771 and 118 more]; NFATC2 [PMID 1708307, 8125934, 8316840, 8903320, 9115251, 9398617 and 15 more]; NRAS [PMID 1371879, 1377053, 1379346, 1569084, 1708307, 1721591 and 126 more]; PRKCA [PMID 1708307, 7612269, 8034732, 8125934, 8316840, 8319594 and 29 more]; PRKCB [PMID 1708307, 7612269, 8034732, 8125934, 8316840, 8319594 and 23 more]; PRKCD [PMID 1708307, 7499357, 7612269, 7935392, 8034732, 8125934 and 37 more]; PRKCE [PMID 1708307, 7612269, 7737351, 8034732, 8125934, 8316840 and 28 more]; PRKCG [PMID 1708307, 8125934, 8316840, 8319594, 8903320, 9115251 and 17 more]; PRKCH [PMID 1708307, 8125934, 8316840, 8319594, 8903320, 9115251 and 15 more]; PRKCQ [PMID 1708307, 3919143, 7612269, 8034732, 8125934, 8316840 and 30 more]; PRRT2 [PMID 1708307, 8125934, 8316840, 8903320, 9115251, 9398617 and 16 more]; RASGRP1 [PMID 1708307, 7612269, 8034732, 8125934, 8316840, 8903320 and 24 more]; RASGRP2 [PMID 1708307, 7612269, 8034732, 8125934, 8316840, 8903320 and 24 more]; RRAS [PMID 1708307, 8125934, 8316840, 8903320, 9115251, 9228027 and 23 more]; TRPC3 [PMID 1708307, 7612269, 8034732, 8125934, 8316840, 8903320 and 22 more].
- LAT2 changes the state of ARFGAP1 [PMID 9388229, 12640123]; CALM1, CALM2, CALM3 [PMID 12429574, 12640123, 18221855, 21310919]; CHN2 [PMID 12640123, 16628218]; GIT1 [PMID 9826657, 12640123]; HRAS [PMID 1379346, 7637786, 7684828, 7828890, 9228027, 9582122 and 26 more]; KRAS [PMID 10918068, 12640123, 12782630, 17923690]; NFATC2 [PMID 12640123, 15117942]; NRAS [PMID 1379346, 9228027, 10918068, 11880369, 12640123, 15060167 and 6 more]; PLCG1 [PMID 1374684, 1381348, 1656221, 2466336, 2833705, 7517665 and 145 more]; PRKCA [PMID 8319594, 8486706, 9296496, 11940581, 12429840, 12640123 and 4 more]; PRKCB, PRKCG [PMID 8319594, 9296496, 12640123, 15905535]; PRKCD [PMID 7935392, 8319594, 10330161, 12640123, 14747473, 15677375 and 2 more]; PRKCE [PMID 7737351, 8319594, 8486706, 8552594, 10578131, 11940581 and 2 more]; PRKCH [PMID 8319594, 12640123]; PRKCQ [PMID 3919143, 8319594, 10652356, 11376344, 11956228, 12640123 and 2 more]; PRRT2 [PMID 10342794, 11532940, 12640123]; RASGRP1 [PMID 9819387, 12640123, 15899849]; RASGRP2 [PMID 10918068, 12640123, 14702343]; RRAS [PMID 9228027, 10777492, 10835426, 10918068, 12640123, 12782630 and 4 more]; TRPC3 [PMID 10677043, 12640123].
- LCP2 changes the state of ARFGAP1 [PMID 1708307, 8125934, 8316840, 8903320, 9115251, 9388229 and 15 more]; CALM1, CALM2, CALM3 [PMID 1708307, 8125934, 8316840, 8903320, 9115251, 9398617 and 17 more]; CHN2 [PMID 1708307, 8125934, 8316840, 8903320, 9115251, 9398617 and 15 more]; GIT1 [PMID 9826657, 12640123]; HRAS [PMID 1379346, 1549362, 1652056, 1708307, 2116237, 2121370 and 106 more]; KRAS [PMID 1708307, 8125934, 8316840, 8903320, 9115251, 9398617 and 17 more]; NFATC2 [PMID 1708307, 8125934, 8316840, 8903320, 9115251, 9398617 and 15 more]; NRAS [PMID 1379346, 1708307, 8125934, 8316840, 8903320, 9115251 and 25 more]; PRKCA [PMID 1708307, 7612269, 8034732, 8125934, 8316840, 8319594 and 29 more]; PRKCB [PMID 1708307, 7612269, 8034732, 8125934, 8316840, 8319594 and 23 more]; PRKCD [PMID 1708307, 7499357, 7612269, 7935392, 8034732, 8125934 and 37 more]; PRKCE [PMID 1708307, 7612269, 7737351, 8034732, 8125934, 8316840 and 28 more]; PRKCG [PMID 1708307, 8125934, 8316840, 8319594, 8903320, 9115251 and 17 more]; PRKCH [PMID 1708307, 8125934, 8316840, 8319594, 8903320, 9115251 and 15 more]; PRKCQ [PMID 1708307, 3919143, 7612269, 8034732, 8125934, 8316840 and 30 more]; PRRT2 [PMID 1708307, 8125934, 8316840, 8903320, 9115251, 9398617 and 16 more]; RASGRP1 [PMID 1708307, 7612269, 8034732, 8125934, 8316840, 8903320 and 24 more]; RASGRP2 [PMID 1708307, 7612269, 8034732, 8125934, 8316840, 8903320 and 24 more]; RRAS [PMID 1708307, 8125934, 8316840, 8903320, 9115251, 9228027 and 23 more]; TRPC3 [PMID 1708307, 7612269, 8034732, 8125934, 8316840, 8903320 and 22 more].
- LYN changes the state of BTK [PMID 1374684, 1381348, 2466336, 2833705, 7518558, 7543144 and 185 more]; CBLB [PMID 15265912, 16002993]; CBL [PMID 7537740, 8649859, 8995358, 9200440, 9525940, 9550384 and 21 more]; FOS, JUN [PMID 9556577, 10903718]; GRB2 [PMID 1374684, 1381348, 2466336, 2833705, 7518558, 7543144 and 152 more]; HRAS [PMID 1319997, 1371879, 1377053, 1379346, 1569084, 1708307 and 150 more]; ITK [PMID 1374684, 1381348, 2466336, 2833705, 7518558, 7543144 and 123 more]; KLRG1 [PMID 12217401]; LAT2 [PMID 1374684, 1381348, 2466336, 2833705, 7543144, 7624799 and 130 more]; LAT [PMID 1374684, 1381348, 2466336, 2833705, 7518558, 7543144 and 139 more]; PIK3CA, PIK3R1 [PMID 1375946, 1381348, 1718989, 7499247, 7513258, 7528218 and 29 more]; PLA2G4A [PMID 7537741, 7730640]; PRKCB [PMID 1319997, 1334462, 1708307, 2196173, 2558572, 3144974 and 32 more]; SHC1 [PMID 1374684, 1381348, 2466336, 2833705, 7518558, 7543144 and 143 more]; SOS1 [PMID 1374684, 1381348, 2466336, 2833705, 7518558, 7543144 and 149 more]; SPHK1 [PMID 8602265]; VAV1 [PMID 1374684, 1381348, 1381360, 2466336, 2833705, 7518558 and 145 more].
- MAP2K1 changes the state of MAPK1 [PMID 1330321, 1381507, 3287375, 7559390, 7651428, 7898932 and 983 more]; MAPK3 [PMID 1330321, 1381507, 1835084, 3287375, 7535768, 7559390 and 1109 more].
- MAP2K2 changes the state of MAPK1 [PMID 1330321, 1381507, 3287375, 7559390, 7651428, 7898932 and 154 more]; MAPK3 [PMID 1330321, 1381507, 1835084, 3287375, 7535768, 7559390 and 1099 more].
- MAP2K4 changes the state of MAPK8 [PMID 7600581, 7600582, 7652575, 7839144, 7992057, 8137421 and 302 more].
- MAP2K7 changes the state of MAP2K4.
- MAP3K1 changes the state of MAP2K4 [PMID 7600582, 7855889, 7992057, 7997270, 8631303, 8910292 and 21 more].
- Each of MAPK1, MAPK3 changes the state of PLA2G1B.
- MAPK8 changes the state of FOS [PMID 9556577, 10903718, 11094261, 11739397, 15757900, 16197369 and 1 more]; JUN [PMID 1496019, 1922387, 7600582, 7652575, 7737130, 7744008 and 198 more].
- Each of PAPOLA, PLPP1 changes the state of ARFGAP1 [PMID 8498538, 9388229]; CALM1, CALM2, CALM3 [PMID 8498538, 12429574, 18221855, 21310919]; CHN2 [PMID 8498538, 16628218]; HRAS [PMID 1379346, 7637786, 7684828, 7828890, 8498538, 9228027 and 26 more]; KRAS [PMID 8498538, 10918068, 12782630, 17923690]; NFATC2 [PMID 8498538, 15117942]; NRAS [PMID 1379346, 8498538, 9228027, 10918068, 11880369, 15060167 and 6 more]; PRKCA [PMID 8319594, 8486706, 8498538, 9296496, 11940581, 12429840 and 4 more]; PRKCB, PRKCG [PMID 8319594, 8498538, 9296496, 15905535]; PRKCD [PMID 7935392, 8319594, 8498538, 10330161, 14747473, 15677375 and 2 more]; PRKCE [PMID 7737351, 8319594, 8486706, 8498538, 8552594, 10578131 and 2 more]; PRKCH [PMID 8319594, 8498538]; PRKCQ [PMID 3919143, 8319594, 8498538, 10652356, 11376344, 11956228 and 2 more]; PRRT2 [PMID 8498538, 10342794, 11532940]; RASGRP1 [PMID 8498538, 9819387, 15899849]; RASGRP2 [PMID 8498538, 10918068, 14702343]; RRAS [PMID 8498538, 9228027, 10777492, 10835426, 10918068, 12782630 and 4 more]; TRPC3 [PMID 8498538, 10677043].
- PIK3CA changes the state of AKT1 [PMID 1374684, 1381348, 1652056, 2466336, 2833705, 7543144 and 701 more]; BTK [PMID 1374684, 1381348, 1652056, 2466336, 2833705, 7543144 and 164 more].
- PIK3R1 changes the state of AKT1 [PMID 1372019, 1374684, 1381348, 1652056, 2466336, 2833705 and 1447 more]; BTK [PMID 1372019, 1374684, 1381348, 1652056, 2466336, 2833705 and 169 more].
- PIP5K1A changes the state of PLD2 [PMID 7513150, 8530346, 8632828, 9694811, 10556088, 15282299].
- PIP5K1C changes the state of PLD2 [PMID 7513150, 8530346, 8632828, 9694811, 10556088, 12925709 and 5 more].
- PLCG1 changes the state of ARFGAP1 [PMID 1319997, 1708307, 2558572, 3144974, 8125934, 8316840 and 23 more]; CALM1, CALM2, CALM3 [PMID 1319997, 1708307, 2558572, 3144974, 8125934, 8316840 and 25 more]; CHN2 [PMID 1319997, 1708307, 2558572, 3144974, 8125934, 8316840 and 23 more]; GIT1 [PMID 9826657, 12640123]; HRAS [PMID 1319997, 1379346, 1708307, 2558572, 3144974, 7637786 and 53 more]; KRAS [PMID 1319997, 1708307, 2558572, 3144974, 8125934, 8316840 and 25 more]; NFATC2 [PMID 1319997, 1708307, 2558572, 3144974, 8125934, 8316840 and 23 more]; NRAS [PMID 1319997, 1379346, 1708307, 2558572, 3144974, 8125934 and 33 more]; PRKCA [PMID 1319997, 1333955, 1644792, 1708307, 2550068, 2558572 and 62 more]; PRKCB [PMID 1319997, 1333955, 1644792, 1708307, 2550068, 2558572 and 54 more]; PRKCD [PMID 1319997, 1333955, 1644792, 1708307, 2550068, 2558572 and 63 more]; PRKCE [PMID 1319997, 1333955, 1644792, 1708307, 2550068, 2558572 and 54 more]; PRKCG [PMID 1319997, 1333955, 1644792, 1708307, 2550068, 2558572 and 45 more]; PRKCH [PMID 1319997, 1333955, 1644792, 1708307, 2550068, 2558572 and 42 more]; PRKCQ [PMID 1319997, 1333955, 1644792, 1708307, 2550068, 2558572 and 56 more]; PRRT2 [PMID 1319997, 1708307, 2558572, 3144974, 8125934, 8316840 and 24 more]; RASGRP1 [PMID 1319997, 1333955, 1644792, 1708307, 2550068, 2558572 and 57 more]; RASGRP2 [PMID 1319997, 1333955, 1644792, 1708307, 2550068, 2558572 and 51 more]; RRAS [PMID 1319997, 1708307, 2558572, 3144974, 8125934, 8316840 and 31 more]; TRPC3 [PMID 1319997, 1333955, 1644792, 1708307, 2550068, 2558572 and 52 more].
- PLD2 changes the state of AKT1S1, DEPTOR, MAPKAP1, MLST8, MTOR, PRR5, RICTOR, RPTOR [PMID 1384468, 11729323, 12388770, 12890486, 16280360, 17353194 and 1 more]; ARF6 [PMID 1384468, 11062263, 12388770, 12890486, 16280360, 17077126 and 4 more]; ASAP1 [PMID 1384468, 9819391, 12388770, 12890486, 16280360, 17353194 and 1 more]; PIP5K1A [PMID 1384468, 7629060, 10589680, 10679324, 12388770, 12890486 and 5 more]; PIP5K1C [PMID 1384468, 12388770, 12847086, 12890486, 16280360, 17353194 and 1 more].
- PRKCB changes the state of CHUK, IKBKB [PMID 8614802, 10433815, 11120819, 11175263, 11244088, 11487608 and 7 more]; IKBKG [PMID 8614802, 10433815, 11120819, 11175263, 11244088, 11487608 and 6 more].
- PRKCQ changes the state of PRKCB [PMID 1883394, 8125934, 8903320, 9296496, 9846481, 10327068 and 16 more]; PTK2 [PMID 1883394, 8125934, 9846481, 10583594, 10677043, 11287959 and 11 more].
- PTK2 changes the state of PXN [PMID 7493940, 7510708, 7527052, 7561682, 7615549, 7963537 and 100 more].
- PTPN11 changes the state of AKT1 [PMID 1374684, 1381348, 1652056, 2466336, 2833705, 7543144 and 193 more]; FCER1A, IGHE, MS4A2 [PMID 11465115]; FCER1G, LYN [PMID 1874735, 9099676, 11465115, 11481033, 18818202, 18955485 and 1 more]; SYK [PMID 1374684, 1381348, 1874735, 2466336, 2833705, 7517665 and 138 more].
- RAF1 changes the state of MAP2K1 [PMID 1330321, 7565670, 7565795, 7706312, 7731720, 7731726 and 200 more]; MAP2K2 [PMID 7565670, 7565795, 7706312, 7731720, 7760801, 7760835 and 78 more].
- RASGRP1 changes the state of HRAS [PMID 1371879, 1377053, 1379346, 1569084, 1604323, 1721591 and 141 more].
- SHC1 changes the state of HRAS [PMID 1371879, 1377053, 1379346, 1460037, 1532814, 1549362 and 245 more]; PIK3CA [PMID 1375946, 1381348, 1652056, 1718989, 7499247, 7508938 and 67 more]; PIK3R1 [PMID 1375946, 1381348, 1718989, 7499247, 7508938, 7513258 and 39 more].
- SOS1 changes the state of HRAS [PMID 1371879, 1377053, 1379346, 1460037, 1532814, 1549362 and 261 more]; PIK3CA [PMID 1375946, 1381348, 1652056, 1718989, 7499247, 7513258 and 55 more]; PIK3R1 [PMID 1375946, 1381348, 1718989, 7499247, 7513258, 8383963 and 27 more].
- SYK changes the state of BTK [PMID 1374684, 1381348, 1708307, 2466336, 2833705, 7518558 and 166 more]; CBLB [PMID 15265912, 16002993]; CBL [PMID 7537740, 8649859, 8995358, 9200440, 9525940, 9550384 and 38 more]; FOS, JUN [PMID 9556577, 10903718]; GRB2 [PMID 1374684, 1381348, 1708307, 2466336, 2833705, 7518558 and 155 more]; HRAS [PMID 1319997, 1379346, 1708307, 2558572, 3144974, 7637786 and 51 more]; ITK [PMID 1374684, 1381348, 2466336, 2833705, 7518558, 7543144 and 123 more]; KLRG1 [PMID 12217401]; LAT2 [PMID 1374684, 1381348, 2466336, 2833705, 7543144, 7624799 and 131 more]; LAT [PMID 1374684, 1381348, 1708307, 2466336, 2833705, 7518558 and 145 more]; PIK3CA, PIK3R1 [PMID 1375946, 1381348, 1718989, 7499247, 7513258, 7528218 and 40 more]; PLA2G4A [PMID 7537741, 7730640]; PRKCB [PMID 1319997, 1374290, 1376928, 1599430, 1705565, 1708307 and 39 more]; SHC1 [PMID 1374684, 1381348, 1708307, 2466336, 2833705, 7518558 and 161 more]; SOS1 [PMID 1374684, 1381348, 1708307, 2466336, 2833705, 7518558 and 152 more]; SPHK1 [PMID 8602265]; VAV1 [PMID 1374684, 1381348, 1381360, 1550550, 2011584, 2466336 and 139 more].
- TRPC3 changes the state of PRKCB [PMID 1309948, 1883394, 2457808, 2844759, 5961668, 6218823 and 76 more]; PTK2 [PMID 1883394, 8125934, 9846481, 10583594, 10677043, 11287959 and 11 more].
- VAV1 changes the state of HRAS [PMID 1371879, 1377053, 1379346, 1549362, 1569084, 1652056 and 202 more]; PIK3CA [PMID 1375946, 1381348, 1652056, 1718989, 7499247, 7513258 and 55 more]; PIK3R1 [PMID 1375946, 1381348, 1718989, 7499247, 7513258, 8383963 and 27 more]; PLCG1 [PMID 1372019, 1374684, 1381348, 1656221, 2466336, 2833705 and 143 more]; PRKCB [PMID 1374290, 1376928, 1599430, 1705565, 1708307, 2011584 and 38 more].
- BTK controls phosphorylation of MAPK8 [PMID 7600581, 7600582, 7652575, 8805275, 8910292, 9108083 and 18 more]; PLCG1 [PMID 9550384, 15010370, 15184383].
- Each of DOK1, RASA1 controls phosphorylation of MAPK8 [PMID 7600581, 7600582, 7652575, 8805275, 8910292, 9108083 and 18 more]; RAF1 [PMID 10531446].
- Each of FCER1A, FCER1G, MS4A2 controls phosphorylation of BTK [PMID 7518558, 8629002]; CBL, HCLS1 [PMID 9550384]; FER [PMID 12192036]; ITK [PMID 7561053]; PTK2 [PMID 10583594]; RAF1 [PMID 10531446]; VAV1.
- FCGR2B controls phosphorylation of RAF1 [PMID 10531446].
- Each of GAD1, GRB2, LAT2, VAV1 controls phosphorylation of PLCG1 [PMID 9550384, 15010370].
- HRAS controls phosphorylation of RAF1 [PMID 1386920, 1639773, 1708096, 1990291, 1996324, 7760835 and 23 more].
- IGHE controls phosphorylation of BTK [PMID 7518558, 8629002, 8630736, 12573241]; CBL, HCLS1 [PMID 9550384]; FER [PMID 12192036]; ITK [PMID 7518558, 7561053, 8629002, 8630736, 12573241]; PTK2 [PMID 10583594]; VAV1.
- INPP5D controls phosphorylation of PRKCB; RAF1 [PMID 10531446].
- Each of KRAS, NRAS controls phosphorylation of RAF1 [PMID 1386920, 1639773, 1708096, 1990291, 1996324, 7760835 and 20 more].
- Each of LAT, PAK2 controls phosphorylation of MAP3K1 [PMID 7600581, 7600582, 7992057, 8910292, 9305638, 9487126 and 9 more].
- LCP2 controls phosphorylation of MAP3K1 [PMID 7600581, 7600582, 7992057, 8910292, 9305638, 9487126 and 9 more]; PLCG1 [PMID 9550384, 15010370].
- LYN controls phosphorylation of BTK [PMID 7518558, 8629002, 8630736, 8947047, 9188445, 9326643 and 51 more]; CBL [PMID 9550384, 10635327, 11448952, 11997497, 12496371, 12794130 and 12 more]; FER [PMID 12192036]; HCLS1 [PMID 7682714, 9104825, 9550384, 10066823, 15795233, 20562096 and 4 more]; ITK [PMID 7518558, 7561053, 8629002, 8630736, 12573241]; MAPK8 [PMID 7600581, 7600582, 7652575, 8805275, 8910292, 9108083 and 18 more]; PTK2 [PMID 10583594, 10753828, 11369622, 12590707, 15728464]; VAV1 [PMID 1381360, 9799234, 12829242].
- MAP2K1 controls phosphorylation of MAPK1 [PMID 1330321, 1381507, 7559390, 7651428, 7898932, 7992057 and 938 more]; MAPK3 [PMID 1330321, 1381507, 1835084, 7535768, 7559390, 7651428 and 1060 more].
- MAP2K2 controls phosphorylation of MAPK1 [PMID 1330321, 1381507, 7559390, 7651428, 7898932, 7992057 and 110 more]; MAPK3 [PMID 1330321, 1381507, 1835084, 7535768, 7559390, 7651428 and 1059 more].
- MAP2K4 controls phosphorylation of MAPK8 [PMID 7600581, 7600582, 7652575, 7839144, 7992057, 8137421 and 301 more].
- MAP3K1 controls phosphorylation of MAPK8 [PMID 7600581, 7600582, 7652575, 8805275, 8910292, 9108083 and 22 more].
- Each of PRKCB, PRKCQ, PTK2B controls phosphorylation of MAPK8 [PMID 7600581, 7600582, 7652575, 8805275, 8910292, 9108083 and 18 more].
- PRRT2 controls phosphorylation of ITK [PMID 7561053].
- PTK2 controls phosphorylation of PTPN13; PXN [PMID 7493940, 7510708, 7527052, 7561682, 7963537, 10807867 and 98 more].
- RAF1 controls phosphorylation of MAP2K1 [PMID 1330321, 7706312, 7731720, 7731726, 7760835, 7898932 and 163 more]; MAP2K2 [PMID 7706312, 7731720, 7760835, 7898932, 8223433, 8607979 and 39 more].
- SYK controls phosphorylation of BTK [PMID 7518558, 8629002, 8630736, 9188445, 9326643, 10051622 and 32 more]; CBL [PMID 9525940, 9550384, 9890970, 9988765, 10551821, 10829062 and 31 more]; FER [PMID 12192036]; HCLS1 [PMID 9104825, 9550384, 15166239, 15795233, 16782030, 18587398 and 3 more]; ITK [PMID 7518558, 7561053, 8629002, 8630736, 12573241]; PTK2 [PMID 10583594]; VAV1.
- Each of INPP5D, PIK3CA, PIK3R1 controls transport of BTK [PMID 8947047, 9268346, 9586640, 11279148].
- Each of GAD1, GRB2, LAT, LAT2, LCP2 catalyses a step that precedes the step catalysed by PLCG1 [PMID 12640123].
- PIP5K1A catalyses a step that precedes the step catalysed by GAD1 [PMID 12640123]; GRB2 [PMID 1372019, 1374290, 1374684, 1376928, 1381348, 1599430 and 178 more]; LAT2 [PMID 1374684, 1381348, 2466336, 2833705, 7543144, 7624799 and 129 more]; LAT, LCP2 [PMID 1652056, 1708307, 7612269, 7982920, 8034732, 8052307 and 64 more]; PLCG1 [PMID 164238, 1319997, 1333955, 1644792, 1708307, 2167438 and 81 more].
- PLD2 catalyses a step that precedes the step catalysed by PAPOLA [PMID 1384468, 8498538, 12388770, 12890486, 16280360, 17353194 and 1 more]; PLPP1 [PMID 1384468, 3135804, 8498538, 9395408, 9582313, 11182251 and 5 more].
- Lecithin is consumed under control of PLD2 [PMID 1384468, 1637333, 2123453, 7876145, 9797479, 9837959 and 8 more].
- Lecithin is consumed under control of PLD2 [PMID 1384468].
- 1,2-dihexadecanoyl-sn-glycerol-3-phosphate is consumed under control of PAPOLA, PLPP1 [PMID 8498538].
- Lecithin is used to produce 1,2-dihexadecanoyl-sn-glycerol-3-phosphate, choline [PMID 1384468, 1637333, 2123453, 7876145, 9797479, 9837959 and 8 more].
- Lecithin is used to produce 1,2-dihexadecanoyl-sn-glycerol-3-phosphate, choline [PMID 1384468].
- Each of GAD1, GRB2, LAT, LAT2, LCP2, PLCG1 controls production of 1-phosphatidyl-1D-myo-inositol 3,4,5-trisphosphate [PMID 12640123].
- PLD2 controls production of choline [PMID 1384468, 1637333, 2123453, 7876145, 8530346, 9140189 and 17 more]; 1,2-dihexadecanoyl-sn-glycerol-3-phosphate [PMID 1384468, 1637333, 2123453, 7876145, 9797479, 9837959 and 8 more].
- Found in complexes with one another: FCER1A, FCER1G, IGHE, LYN, MS4A2, SYK, WIPF1.
- Found in complexes with one another: DOK1, FCER1A, FCER1G, FCGR2B, INPP5D, MS4A2, RASA1.
- Found in complexes with one another: FCER1A, FCER1G, FYN, IGHE, MS4A2.
- Found in complexes with one another: GAD1, GRB2, LAT, LCP2, PLCG1 [PMID 9489702, 9716598, 10469124, 12040176, 15220003, 15343367 and 3 more].
- Found in complexes with one another: GAD1, GRB2, LAT2, LCP2, PLCG1.
- Found in complexes with one another: GRB2, SHC1, SOS1 [PMID 7556090, 8112292, 9489702, 9716598, 11071869, 11377828 and 7 more].
- Found in complexes with one another: INPP5D, KLRG1.
- Found in complexes with one another: GAB2, PIK3CA, PIK3R1, PTPN11 [PMID 8943348, 10372961, 10508235, 11114738, 13678960, 14681455 and 8 more].
- Found in complexes with one another: KLRG1, PTPN11.
- Found in complexes with one another: CHUK, IKBKB, IKBKG [PMID 9346485, 9751059, 9751060, 10893415, 11057907, 11971985 and 10 more].
- Found in complexes with one another: FOS, JUN [PMID 7816143, 8628277, 9334186, 9443941, 9510247, 9732876 and 8 more].
- Found in complexes with one another: NFKB1, RELA [PMID 9556555, 9738011, 11973130, 12620219, 12972430, 14707079 and 3 more].

Genes (96): AKT1, AKT1S1, ARF6, ARFGAP1, ASAP1, BTK, CALM1, CALM2, CALM3, CBL, CBLB, CHN2, CHUK, DEPTOR, DOK1, DUSP1, FCER1A, FCER1G, FCGR2B, FER, FOS, FYN, GAB2, GAD1, GIT1, GRB2, HCLS1, HRAS, IGHE, IKBKB, IKBKG, INPP5D, ITK, JUN, KLRG1, KRAS, LAT, LAT2, LCP2, LYN, MAP2K1, MAP2K2, MAP2K4, MAP2K7, MAP3K1, MAPK1, MAPK3, MAPK8, MAPKAP1, MLST8, MS4A2, MTOR, NFATC2, NFKB1, NRAS, PAK2, PAPOLA, PIK3CA, PIK3R1, PIP5K1A, PIP5K1C, PLA2G1B, PLA2G4A, PLCG1, PLD2, PLPP1, PRKCA, PRKCB, PRKCD, PRKCE, PRKCG, PRKCH, PRKCQ, PRR5, PRRT2, PTK2, PTK2B, PTPN11, PTPN13, PXN, RAF1, RASA1, RASGRP1, RASGRP2, RELA, RICTOR, RPTOR, RRAS, S1PR1, SHC1, SOS1, SPHK1, SYK, TRPC3, VAV1, WIPF1
Small molecules (11): 1,2-dihexadecanoyl-sn-glycerol-3-phosphate; 1-phosphatidyl-1D-myo-inositol 3,4,5-trisphosphate; 17beta-hydroxy-5alpha-androstan-3-one; Ca ++; Ceramide; GTP; Lecithin; choline; dexamethasone; sphingosine 1-phosphate; testosterone

Pathway: Fc-epsilon receptor I signaling in mast cells